slc8a1a (ZFIN:ZDB-GENE-050809-1)
GO-CAM causal activity model. Organism: Danio rerio.

Annotated activities:
- slc8a1a has calcium:sodium antiporter activity [direct assay: PMID 16314583]
- slc8a1a acts causally upstream of or within intracellular calcium ion homeostasis [mutant phenotype: PMID 16314582]
- slc8a1a acts causally upstream of or within regulation of heart contraction [mutant phenotype: PMID 9007249]
- slc8a1a acts causally upstream of or within calcium ion transport [sequence similarity: PMID 15741504]
- slc8a1a acts causally upstream of or within sarcomere organization [mutant phenotype: PMID 16314582]
Other statements:
- slc8a1a (located in membrane) [author statement without traceable support: PMID 16314583]
- slc8a1a (located in membrane) [sequence similarity: PMID 15741504]